Isopentenyl diphosphate biosynthesis via DXP pathway in Dictyoglomus thermophilum (strain ATCC 35947 / DSM 3960 / H-6-12)

Class: Isoprenoid biosynthesis

Sub-pathway: isopentenyl diphosphate from 1-deoxy-D-xylulose 5-phosphate
Step 2 of 6: 2-C-methyl-D-erythritol 4-phosphate cytidylyltransferase, gene ispD (DICTH_1366), UniProt B5YF77, EC 2.7.7.60
  2-C-methyl-D-erythritol 4-phosphate + CTP + H(+) = 4-CDP-2-C-methyl-D-erythritol + diphosphate [RHEA:13429]
  Function: Catalyzes the formation of 4-diphosphocytidyl-2-C-methyl-D-erythritol from CTP and 2-C-methyl-D-erythritol 4-phosphate (MEP).
  Evidence for the pathway: by sequence model
Step 6 of 6: 4-hydroxy-3-methylbut-2-enyl diphosphate reductase, gene ispH (DICTH_1030), UniProt B5YEC2, EC 1.17.7.4
  isopentenyl diphosphate + 2 oxidized [2Fe-2S]-[ferredoxin] + H2O = (2E)-4-hydroxy-3-methylbut-2-enyl diphosphate + 2 reduced [2Fe-2S]-[ferredoxin] + 2 H(+) [RHEA:24488]
  dimethylallyl diphosphate + 2 oxidized [2Fe-2S]-[ferredoxin] + H2O = (2E)-4-hydroxy-3-methylbut-2-enyl diphosphate + 2 reduced [2Fe-2S]-[ferredoxin] + 2 H(+) [RHEA:24825]
  Cofactors: [4Fe-4S] cluster
  Evidence for the pathway: by sequence model
